Pathway: hydrogen sulfide biosynthesis
Organism: Halorhodospira halophila (strain DSM 244 / SL1) (Ectothiorhodospira halophila (strain DSM 244 / SL1))

Class: Sulfur metabolism

Sub-pathway: sulfite from sulfate
Step 1 of 3: Sulfate adenylyltransferase subunit 2, gene cysD (Hhal_2353), UniProt A1WZK4, EC 2.7.7.4
  sulfate + ATP + H(+) = adenosine 5'-phosphosulfate + diphosphate [RHEA:18133]
  Evidence for the pathway: by sequence model
